# PAFAH1B1
Organism: Homo sapiens

Complexes listed under this subunit:
PAFAH1B1, NDEL1, NDE1 [KEGG-MEDICUS]
Platelet-activating factor acetylhydrolase IB complex, alpha1-alpha1 variant: PAFAH1B1 x2, PAFAH1B3 x2 [ComplexPortal; PMID 14755292, 36724953, 10542206, 15572112]
Platelet-activating factor acetylhydrolase IB complex, alpha2-alpha2 variant: PAFAH1B1 x2, PAFAH1B2 x2 [ComplexPortal, hu.MAP3; PMID 14755292, 36724953, 10542206, 15572112; PDB:1VYH]
Platelet-activating factor acetylhydrolase IB complex, alpha1-alpha2 variant: PAFAH1B1 x2, PAFAH1B2, PAFAH1B3 [ComplexPortal, hu.MAP, hu.MAP2, hu.MAP3; PMID 14755292, 36724953, 10542206, 15572112]